Curated chemical-gene interactions, Comparative Toxicogenomics Database
Organism: Drosophila melanogaster

Interactions in context:
- CATSUP gene mutant form results in decreased abundance of the compound (PMID 21985068)

Compound: Phenylacetates (MeSH D010648)
